Equation: [DNA-directed RNA polymerase] + ATP = phospho-[DNA-directed RNA polymerase] + ADP + H(+)
Left side:
- [DNA-directed RNA polymerase]: GENERIC:11321; reactive part hydroxy group (CHEBI:43176)
- ATP [ATP(4−)]: CHEBI:30616; formula C10H12N5O13P3, charge -4; SMILES Nc1ncnc2c1ncn2[C@@H]1O[C@H](COP(=O)([O-])OP(=O)([O-])OP(=O)([O-])[O-])[C@@H](O)[C@H]1O
Right side:
- phospho-[DNA-directed RNA polymerase]: GENERIC:11322; reactive part phosphate group (CHEBI:68546)
- ADP [ADP(3−)]: CHEBI:456216; formula C10H12N5O10P2, charge -3; SMILES Nc1ncnc2c1ncn2[C@@H]1O[C@H](COP(=O)([O-])OP(=O)([O-])[O-])[C@@H](O)[C@H]1O
- H(+) [hydron]: CHEBI:15378; formula H, charge 1; SMILES [H+]
Reaction SMILES (left to right): *O[H].NC1=NC=NC2=C1N=CN2[C@@H]1O[C@H](COP(=O)([O-])OP(=O)([O-])OP(=O)([O-])[O-])[C@@H](O)[C@H]1O>>*OP(=O)([O-])[O-].NC1=NC=NC2=C1N=CN2[C@@H]1O[C@H](COP(=O)([O-])OP(=O)([O-])[O-])[C@@H](O)[C@H]1O.[H+]
Status: approved, chemically balanced.

Enzymes curated in Swiss-Prot (163 proteins, 71 organisms):
- Arabidopsis thaliana (Mouse-ear cress): CDKF-1 (O80345); CDKA-1 (P24100; experimental; PMID:15863515, PMID:16856985); CDKB1-1 (P25859); CDKB1-2 (Q2V419); CDKE-1 (Q84TI6); CDKB2-1 (Q8LF80); CDKB2-2 (Q8LG64); CDKC-2 (Q8W4P1); CDKD-2 (Q9C9M7); CDKD-1 (Q9C9U2); CDKC-1 (Q9LFT8); CDKD-3 (Q9LMT0)
- Caenorhabditis elegans: cdk-7 (G5EFV5; experimental; PMID:11960010); cdk-1 (P34556); cdk-12 (P46551; experimental; PMID:23903194); cdk-8 (P90866); cdk-9 (Q9TVL3)
- Drosophila melanogaster (Fruit fly): Cdk1 (P23572); Cdk2 (P23573); Cdk12 (Q9VP22; experimental; PMID:20952539); Cdk8 (Q9VT57)
- Homo sapiens (Human): CDK1 (P06493; by similarity); CDK11B (P21127; physiological direction left-to-right; experimental; PMID:32367068, PMID:36104565, PMID:38019613, PMID:40858114); CDK8 (P49336; experimental; PMID:10993082); CDK7 (P50613; experimental; PMID:26257281, PMID:28768201, PMID:9852112); CDK9 (P50750; physiological direction left-to-right; experimental; PMID:21127351, PMID:28426094); DYRK1A (Q13627; physiological direction left-to-right; experimental; PMID:25620562); CDK13 (Q14004; experimental; PMID:20952539); CDK12 (Q9NYV4; curator inference; PMID:20952539); CDK11A (Q9UQ88; physiological direction left-to-right; experimental; PMID:32367068, PMID:36104565, PMID:38019613, PMID:40858114)
- Plasmodium falciparum (isolate 3D7): CRK2 (P61075; experimental; PMID:12869562)
- Saccharomyces cerevisiae (strain ATCC 204508 / S288c) (Baker's yeast): KIN28 (P06242); SGV1 (P23293; physiological direction left-to-right; experimental; PMID:11390638); SSN3 (P39073; experimental; PMID:10360183, PMID:11331604, PMID:12200444, PMID:12520306, PMID:14749387, PMID:15687503, PMID:9702190); CTK1 (Q03957)
- Schizosaccharomyces pombe (strain 972 / ATCC 24843) (Fission yeast): srb10 (O13958); lsk1 (O14098; by similarity); crk1 (Q12126; physiological direction left-to-right; experimental; PMID:8557036, PMID:8557037, PMID:9857180); cdk9 (Q96WV9)
- Aedes aegypti (Yellowfever mosquito) (Culex aegypti): Cdk8 (Q17IE8)
- Ailuropoda melanoleuca (Giant panda): CDK12 (D2H526)
- Antirrhinum majus (Garden snapdragon): CDC2A (Q38772); CDC2B (Q38773); CDC2C (Q38774); CDC2D (Q38775)
- Aspergillus clavatus (strain ATCC 1007 / CBS 513.65 / DSM 816 / NCTC 3887 / NRRL 1 / QM 1276 / 107): ssn3 (A1CL96)
- Aspergillus fischeri (strain ATCC 1020 / DSM 3700 / CBS 544.65 / FGSC A1164 / JCM 1740 / NRRL 181 / WB 181) (Neosartorya fischeri): ssn3 (A1D624)
- Aspergillus fumigatus (strain ATCC MYA-4609 / CBS 101355 / FGSC A1100 / Af293) (Neosartorya fumigata): bur1 (Q4WTN5); ssn3 (Q4WYR6)
- Aspergillus nidulans (strain FGSC A4 / ATCC 38163 / CBS 112.46 / NRRL 194 / M139) (Emericella nidulans): ssn3 (Q5BAE1); ptkA (Q96VK3)
- Aspergillus niger (strain ATCC MYA-4892 / CBS 513.88 / FGSC A1513): ssn3 (A2QU77)
- Aspergillus oryzae (strain ATCC 42149 / RIB 40) (Yellow koji mold): ssn3 (Q2UC58)
- Aspergillus terreus (strain NIH 2624 / FGSC A1156): ssn3 (Q0CQK1)
- Bos taurus (Bovine): CDK12 (E1BB50); CDK13 (E1BB52); CDK1 (P48734; by similarity); CDK9 (Q5EAB2; physiological direction left-to-right; by similarity)
- Caenorhabditis briggsae: cdk-1 (A8XA58; by similarity); cdk-8 (P0C661)
- Candida albicans (strain SC5314 / ATCC MYA-2876) (Yeast): SSN3 (Q5AHK2); CRK1 (Q9Y7W4)
- Candida glabrata (strain ATCC 2001 / BCRC 20586 / JCM 3761 / NBRC 0622 / NRRL Y-65 / CBS 138) (Yeast) (Nakaseomyces glabratus): SSN3 (Q6FKC6); BUR1 (Q6FQ83)
- Carassius auratus (Goldfish): cdk7 (P51953; by similarity); cdk1 (P51958; by similarity)
- Chaetomium globosum (strain ATCC 6205 / CBS 148.51 / DSM 1962 / NBRC 6347 / NRRL 1970) (Soil fungus): SSN3 (Q2GYV9)
- Coccidioides immitis (strain RS) (Valley fever fungus): SSN3 (Q1EBK0)
- Crithidia fasciculata: CRK2 (Q01917; by similarity)
- Cryptococcus deneoformans (strain B-3501A) (Cryptococcus neoformans var. neoformans serotype D): SSN3 (P0CS77)
- Cryptococcus deneoformans (strain JEC21 / ATCC MYA-565) (Cryptococcus neoformans var. neoformans serotype D): SSN3 (P0CS76)
- Danio rerio (Zebrafish) (Brachydanio rerio): cdk9 (Q7SXE8; physiological direction left-to-right; by similarity); cdk8 (Q8JH47)
- Debaryomyces hansenii (strain ATCC 36239 / CBS 767 / BCRC 21394 / JCM 1990 / NBRC 0083 / IGC 2968) (Yeast) (Torulaspora hansenii): SSN3 (Q6BM25); BUR1 (Q6BV06)
- Dictyostelium discoideum (Social amoeba): cdk1 (P34112); cdk7 (P54685); cdk8 (Q95YH0)
- Encephalitozoon cuniculi (strain GB-M1) (Microsporidian parasite): CTK1 (Q8SQW2); KIN28 (Q8SW92)
- Eremothecium gossypii (strain ATCC 10895 / CBS 109.51 / FGSC 9923 / NRRL Y-1056) (Yeast) (Ashbya gossypii): SSN3 (Q751F5); BUR1 (Q75D46)
- Gallus gallus (Chicken): CDK1 (P13863; by similarity); CDK9 (Q5ZKN1; physiological direction left-to-right; by similarity)
- Gibberella moniliformis (Maize ear and stalk rot fungus) (Fusarium verticillioides): SSN3 (Q4FCZ5)
- Gibberella zeae (strain ATCC MYA-4620 / CBS 123657 / FGSC 9075 / NRRL 31084 / PH-1) (Wheat head blight fungus) (Fusarium graminearum): BUR1 (Q4I5U9)
- Kluyveromyces lactis (strain ATCC 8585 / CBS 2359 / DSM 70799 / NBRC 1267 / NRRL Y-1140 / WM37) (Yeast) (Candida sphaerica): SSN3 (Q6CR51); BUR1 (Q6CRA9)
- Leishmania mexicana: CRK1 (Q06309)
- Medicago sativa (Alfalfa): CDC2A (P24923)
- Mus musculus (Mouse): Cdk1 (P11440; curator inference; PMID:2662013); Cdk11b (P24788; physiological direction left-to-right; by similarity); Cdk7 (Q03147; by similarity); Cdk12 (Q14AX6); Dyrk1a (Q61214; physiological direction left-to-right; by similarity); Cdk13 (Q69ZA1); Cdk8 (Q8R3L8); Cdk9 (Q99J95; physiological direction left-to-right; by similarity)
- Mycosarcoma maydis (Corn smut fungus) (Ustilago maydis): SSN3 (Q4P9T2)
- Neurospora crassa (strain ATCC 24698 / 74-OR23-1A / CBS 708.71 / DSM 1257 / FGSC 987): stk-1 (Q871M9)
- Oryctolagus cuniculus (Rabbit): DYRK1A (P85051; physiological direction left-to-right; by similarity)
- Oryza sativa subsp. indica (Rice): CDKG-1 (A2X6X1); CDKG-2 (A2XUW1); CDKD-1 (A2Y4B6); CDKF-1 (A2YCH5)
- Oryza sativa subsp. japonica (Rice): CDKA-1 (P29618); CDKA-2 (P29619); CDKD-1 (P29620); CDKB2-1 (Q0J4I1); CDKF-2 (Q2QSL4); CDKE-1 (Q336M2); CDKC-2 (Q5JK68); CDKF-1 (Q5Z754); CDKC-1 (Q6I5Y0); CDKG-1 (Q6K5F8); CDKF-4 (Q6Z8C8); CDKC-1 (Q6ZAG3); CDKG-2 (Q7XUF4); CDKF-3 (Q84SN3); CDKB1-1 (Q8L4P8)
- Oryzias curvinotus (Hynann ricefish) (Aplocheilus curvinotus): cdk1 (Q9DGA5; by similarity)
- Oryzias javanicus (Javanese ricefish) (Aplocheilus javanicus): cdk1 (Q9DGA2; by similarity)
- Oryzias latipes (Japanese rice fish) (Japanese killifish): cdk1 (Q9DGD3; by similarity)
- Oryzias luzonensis (Luzon ricefish): cdk1 (Q9DG98; by similarity)
- Oxybasis rubra (Red goosefoot) (Chenopodium rubrum): CDC2 (P93101)
- Parastagonospora nodorum (strain SN15 / ATCC MYA-4574 / FGSC 10173) (Glume blotch fungus) (Phaeosphaeria nodorum): SSN3 (Q0TWJ7)
- Petunia hybrida (Petunia): CDC2 (P43290)
- Pisum sativum (Garden pea) (Lathyrus oleraceus): CDC2 (P19026); (P28567)
- Plasmodium berghei (strain Anka): CRK2 (Q4Z6R1; by similarity)
- Plasmodium chabaudi chabaudi: CRK2 (Q4Y4B1; by similarity)
- Plasmodium falciparum (isolate K1 / Thailand): CRK2 (Q07785; by similarity)
- Plasmodium knowlesi (strain H): CRK2 (O96821; by similarity)
- Plasmodium vivax: CRK2 (Q9XZD6; by similarity)
- Plasmodium yoelii yoelii: CRK2 (Q7RM49; by similarity)
- Pongo abelii (Sumatran orangutan) (Pongo pygmaeus abelii): CDK1 (Q5RCH1; by similarity)
- Pyricularia oryzae (strain 70-15 / ATCC MYA-4617 / FGSC 8958) (Rice blast fungus) (Magnaporthe oryzae): SSN3 (A4QXX4)
- Rana dybowskii (Dybovsky's frog) (Korean brown frog): CDK1 (Q9W739; by similarity)
- Rattus norvegicus (Rat): Cdk1 (P39951; by similarity); Cdk11b (P46892; physiological direction left-to-right; by similarity); Cdk7 (P51952; by similarity); Cdk12 (Q3MJK5); Dyrk1a (Q63470; physiological direction left-to-right; by similarity); Cdk9 (Q641Z4; physiological direction left-to-right; by similarity)
- Scheffersomyces stipitis (strain ATCC 58785 / CBS 6054 / NBRC 10063 / NRRL Y-11545) (Yeast) (Pichia stipitis): SSN3 (A3LUB9)
- Theileria annulata: CRK2 (Q26671; by similarity)
- Theileria parva (East coast fever infection agent): CRK2 (Q27032; by similarity)
- Vigna aconitifolia (Moth bean) (Phaseolus aconitifolius): CDC2 (Q41639)
- Vigna unguiculata (Cowpea): CDC2 (P52389)
- Xenopus laevis (African clawed frog): cdk7 (P20911; by similarity); cdk1-b (P24033; by similarity); cdk1-a (P35567; by similarity); dyrk1a (Q2TAE3; physiological direction left-to-right; by similarity); cdk9-a (Q4V862); cdk8 (Q66KH9); cdk9-b (Q7ZX42)
- Xenopus tropicalis (Western clawed frog) (Silurana tropicalis): cdk12 (B5DE93); dyrk1a (Q0IJ08; physiological direction left-to-right; by similarity); cdk9 (Q6GLD8; physiological direction left-to-right; by similarity); cdk8 (Q6P3N6)
- Yarrowia lipolytica (strain CLIB 122 / E 150) (Yeast) (Candida lipolytica): BUR1 (Q6C842); SSN3 (Q6CCB0)
- Zea mays (Maize): CDC2 (P23111)

Literature: PMID:2657724

Enzyme classification: EC 2.7.11.23, [RNA-polymerase]-subunit kinase
Gene Ontology function: GO:0008353 RNA polymerase II CTD heptapeptide repeat kinase activity
Cross-references: KEGG R04358; MetaCyc RNA-POLYMERASE-SUBUNIT-KINASE-RXN
Rhea entry RHEA:10216.
